Kinetic measurements of one enzymatic reaction
Homo sapiens: acid phosphatase (EC 3.1.3.2), ACP3 (P15309). Source: Purification and characterization of a new human prostatic acid phosphatase isoenzyme (PMID 6404297).
  - forward direction; tissue prostate fluid; rate law Michaelis-Menten; pH 5.5, 37 °C; Km(Choline phosphate) 0.01 M
  - forward direction; tissue prostate fluid; rate law Michaelis-Menten; pH 5.5, 37 °C; Km(Choline phosphate) 0.004 M

Reaction: H2O + Choline phosphate <-> Phosphate + Choline (SABIO-RK)